etonogestrel
Danio rerio, Comparative Toxicogenomics Database, MeSH C044815

Etonogestrel results in increased expression of protein:
- cyp19a1b (PMID 27245768)
